A KEGG ortholog group

[Functional classification]
  KEGG Orthology (KO) > Not Included in Pathway or Brite > Unclassified: metabolism > Enzymes with EC numbers
  Enzymes > 3. Hydrolases > 3.1  Acting on ester bonds > 3.1.31  Endoribonucleases that are active with either ribo- or deoxyribonucleic acids and produce 3'-phosphomonoesters > 3.1.31.1  this ortholog

This ortholog is micrococcal nuclease.
KEGG ortholog K01174
Symbol: nuc
EC: 3.1.31.1

[Cross-references]
  COG: COG1525

[References]
  Shortle D. A genetic system for analysis of staphylococcal nuclease. Gene 22:181-9 (1983) PMID:6307819
  Close SM and Kado CI. A gene near the plasmid pSa origin of replication encodes a nuclease. Mol Microbiol 6:521-7 (1992) PMID:1560781
